(R)-pantothenate biosynthesis in Pseudomonas fluorescens (strain Pf0-1)

Class: Cofactor biosynthesis

Sub-pathway: (R)-pantoate from 3-methyl-2-oxobutanoate
Step 1 of 2: 3-methyl-2-oxobutanoate hydroxymethyltransferase, gene panB (Pfl01_4811), UniProt Q3K6Q6, EC 2.1.2.11
  (6R)-5,10-methylene-5,6,7,8-tetrahydrofolate + 3-methyl-2-oxobutanoate + H2O = 2-dehydropantoate + (6S)-5,6,7,8-tetrahydrofolate [RHEA:11824]
  Cofactors: Mg(2+)
  Location: Cytoplasm
  Function: Catalyzes the reversible reaction in which hydroxymethyl group from 5,10-methylenetetrahydrofolate is transferred onto alpha-ketoisovalerate to form ketopantoate.
  Evidence for the pathway: by sequence model

Sub-pathway: (R)-pantothenate from (R)-pantoate and beta-alanine
Step 1 of 1: Pantothenate synthetase, gene panC (Pfl01_4812), UniProt Q3K6Q5, EC 6.3.2.1
  (R)-pantoate + beta-alanine + ATP = (R)-pantothenate + AMP + diphosphate + H(+) [RHEA:10912]
  Location: Cytoplasm
  Function: Catalyzes the condensation of pantoate with beta-alanine in an ATP-dependent reaction via a pantoyl-adenylate intermediate.
  Evidence for the pathway: by sequence model
